KCTD12 (potassium channel tetramerisation domain containing 12)
Signalling relations curated in SPIKE. Organism: Homo sapiens.

- Upstream: ATM regulates (effect not stated) KCTD12 by phosphorylation [Matsuoka 2007, PMID 17525332]
- Interacts with: RELA (Y2H) [PMID 14743216, 17145710]; MCC (Y2H) [PMID 17145710]; RIPK2 (Y2H) [PMID 17145710, 17353931]; TRAF6 (Y2H) [PMID 17145710, 17353931]; TNFRSF1B (Y2H) [PMID 14743216, 17145710]; HLA-B (Y2H) [PMID 17145710, 17353931]; ATG5 (Y2H) [PMID 17145710, 17353931]; EIF1B (Y2H) [PMID 17145710]